Pathway figure: GH-STAT5 signaling pathway
Paper: Growth hormone–STAT5 regulation of growth, hepatocellular carcinoma, and liver metabolism. Myunggi Baik, et al. Ann N Y Acad Sci. ;1229:29-37. PMC3427656, F1
Candidate Homo sapiens genes, from OCR of the figure and alias matching: GHR, IGF1, CDKN2B, CDKN1A

Caption: GH-STAT5 signaling pathway. GH binds its receptor and then activates Jak2, which in turn activates STAT5 by phosphorylation. Phosphorylated STAT5 goes to the nucleus, where it binds to gamma interferon–activated sequence (GAS) site of target gene's promoters. It activates transcription of Igf-1 gene., It activates cell cycle inhibitors Cdkn2b (cyclin-dependent kinase inhibitor 2B; p15INK4B) and Cdkn1a (p21CIP1). It also activates metabolic genes associated with lipid, bile acid, and steroid/drug metabolism. STAT5.
